Relations of Homo sapiens NEK9 in PhosphoSitePlus, through Pathway Commons

NEK9 changes the state of NEK6 [PMID 12840024, 18452278, 18691976, 19369195, 19690332, 19941817 and 11 more]; NEK7 [PMID 12840024, 18452278, 18691976, 19369195, 19690332, 19941817 and 10 more].
NEK9 controls phosphorylation of MAP1LC3B [PMID 31857374, 34146484]; NEDD1 [PMID 20860994, 22595525, 22818914, 23749302, 25159151, 27251275]; NEK6 [PMID 12840024, 18452278, 18691976, 19369195, 19690332, 20071362 and 10 more]; NEK7 [PMID 12840024, 18452278, 18691976, 19369195, 19690332, 20071362 and 9 more].
NEK9 has its phosphorylation controlled by CDK1 [PMID 11864968, 12101123, 14660563, 16079175, 21642957]; PLK1 [PMID 11864968, 14660563, 16079175, 21642957].